iSFxv_1172: Unassigned
Organism: Shigella flexneri 2002017
24 reactions and 28 genes.

- Trans-Aconitate ⇌ Cis-Aconitate in the cytosol. Aconitate isomerase (spontaneous) (EC 5.3.3.7), spontaneous (no gene).
- Trans-Aconitate + S-Adenosyl-L-methionine → E-3-carboxy-2-pentenedioate 6-methyl ester + S-Adenosyl-L-homocysteine in the cytosol. Trans-aconitate methyltransferase (EC 2.1.1.144), encoded by tam [SFxv_1769].
- 2 Hydrogen peroxide → 2 H2O + O2 in the cytosol. Catalase (EC 1.11.1.21, 1.11.1.6), encoded by katG [SFxv_4382]. Closed in the default model.
- ATP + CO2 + Ammonium ⇌ ADP + Carbamoyl phosphate + 2 H+ in the cytosol. Carbamate kinase (EC 2.7.2.2), encoded by ybcF [SFxv_0499].
- Applipoprotein + Phosphatidylethanolamine (dihexadecanoyl, n-C16:0) → 2-Acyl-sn-glycero-3-phosphoethanolamine (n-C16:0) + Lipoprotein in the periplasm. Apolipoprotein N-acyltransferase (phosphatidylethanolamine, periplasm), encoded by SFxv_0691 and lpp [SFxv_1914].
- Applipoprotein + Phosphatidylglycerol (dihexadecanoyl, n-C16:0) → 2-Acyl-sn-glycero-3-phosphoglycerol (n-C16:0) + Lipoprotein in the periplasm. Apolipoprotein N-acyltransferase (phosphatidylglycerol, periplasm), encoded by SFxv_0691 and lpp [SFxv_1914].
- Hydrogen cyanide + Thiosulfate → H+ + Sulfite + Thiocyanate in the cytosol. Cyanide sulfurtransferase (EC 2.8.1.1), encoded by glpE [SFxv_3763].
- Periplasmic protein disulfide isomerase I (reduced) [periplasm] + Ubiquinone-8 [cytosol] → Periplasmic protein disulfide isomerase I (oxidized) [periplasm] + Ubiquinol-8 [cytosol]. DsbA protein reoxidation reaction (aerobic), encoded by dsbA [SFxv_4286] and dsbB [SFxv_1348].
- Periplasmic protein disulfide isomerase I (reduced) [periplasm] + Menaquinone 8 [cytosol] → Periplasmic protein disulfide isomerase I (oxidized) [periplasm] + Menaquinol 8 [cytosol]. DsbA protein reoxidation reaction (anaerobic), encoded by dsbA [SFxv_4286] and dsbB [SFxv_1348].
- Protein disulfide isomerase II (oxidized) + 2 Reduced glutathione → Protein disulfide isomerase II (reduced) + Oxidized glutathione in the periplasm. DsbC:glutathione thiotransferase, encoded by dsbC [SFxv_3158].
- Fused thiol:disulfide interchange protein (oxidized) + Reduced thioredoxin → Fused thiol:disulfide interchange protein (reduced) + Oxidized thioredoxin in the cytosol. DsbD reductase, encoded by (dipZ [SFxv_4679] and trxC [SFxv_2901]) or (dipZ [SFxv_4679] and trxA [SFxv_4200]).
- Periplasmic disulfide isomerase/thiol-disulphide oxidase (oxidized) + 2 Reduced glutathione → Periplasmic disulfide isomerase/thiol-disulphide oxidase (reduced) + Oxidized glutathione in the periplasm. DsbG:glutathione thiotransferase, encoded by dsbG [SFxv_0576].
- 2 Flavodoxin semi oxidized + Nicotinamide adenine dinucleotide phosphate - reduced → 2 Flavodoxin reduced + H+ + Nicotinamide adenine dinucleotide phosphate in the cytosol. Flavodoxin reductase (NADPH), encoded by (fldA [SFxv_0671] and fpr [SFxv_4363]) or (fldB [SFxv_3160] and fpr [SFxv_4363]).
- CO2 + H2O ⇌ H+ + Bicarbonate in the cytosol. HCO3 equilibration reaction (EC 4.2.1.1), encoded by can [SFxv_0129].
- Glutaredoxin (oxidized) + 2 Reduced glutathione → Glutaredoxin (reduced) + Oxidized glutathione in the cytosol. Glutaredoxin reductase (EC 1.8.4.2), encoded by grxB [SFxv_1218] or grxC [SFxv_3977] or grxD [SFxv_1890] or grxA [SFxv_0871].
- 2 Reduced glutathione + Hydrogen peroxide → Oxidized glutathione + 2 H2O in the cytosol. Glutathione peridoxase (EC 1.11.1.9), encoded by btuE [SFxv_1704].
- Oxalureate + Phosphate → Carbamoyl phosphate + Oxamate in the cytosol. Oxamate transcarbamoylase (EC 2.1.3.5), no gene assigned.
- 2 H+ + 2 Superoxide anion → Hydrogen peroxide + O2 in the cytosol. Superoxide dismutase (EC 1.15.1.1), encoded by sodA [SFxv_4344] or sodB [SFxv_1892]. Closed in the default model.
- 2 H+ + 2 Superoxide anion → Hydrogen peroxide + O2 in the periplasm. Superoxide dismutase (EC 1.15.1.1), encoded by sodC [SFxv_1876]. Closed in the default model.
- ATP + H2O + Selenide → AMP + Phosphate + Selenophosphate in the cytosol. Selenophosphate synthase (EC 2.7.9.3), encoded by selD [SFxv_1645].
- Hydrogen peroxide + Reduced thioredoxin → 2 H2O + Oxidized thioredoxin in the cytosol. Hydrogen peroxide reductase (thioredoxin) (EC 1.11.1.15, 1.11.1.16), encoded by (bcp [SFxv_2778] and trxA [SFxv_4200]) or (bcp [SFxv_2778] and trxC [SFxv_2901]) or btuE [SFxv_1704].
- 2 H2O + O2 + Urate → Allantoin + CO2 + Hydrogen peroxide in the cytosol. Uricase (EC 1.7.3.3), no gene assigned.
- Flavodoxin (oxidized) - obsolete + H+ + Nicotinamide adenine dinucleotide phosphate - reduced → Flavodoxin (reduced) - obsolete + Nicotinamide adenine dinucleotide phosphate in the cytosol. Flavodoxin reductase (NADPH) (EC 1.19.1.1), encoded by (fldA [SFxv_0671] and fpr [SFxv_4363]) or (fldB [SFxv_3160] and fpr [SFxv_4363]).
- H2O + Phosphonate → Hydrogen + Phosphate in the periplasm. Phosphonate hydrogenase (periplasm), encoded by phoA [SFxv_0243].